Reaction: NADP(3-) (CHEBI:58349) + (6R)-5,10-methylenetetrahydrofolic acid (CHEBI:1989) + water (CHEBI:15377) => NADPH(4-) (CHEBI:57783) + 10-formyltetrahydrofolate(2-) (CHEBI:57454) + hydron (CHEBI:15378)

Mechanism proposal 1 (rating 3 of 3): In the first half-reaction, which relates to EC number 1.5.1.5, a hydride is eliminated from the THF substrate. In the same active site, the second half reaction, which relates to EC number 3.5.4.9. In this hydrolysis reaction, a water molecule, positioned by Gln100 and activated by Lys56, attacks the substrate. It is then deprotonated by Lys56, which transfers the proton to elsewhere on the substrate. Lys56 then deprotonates the newly formed alcohol group on the intermediate, causing it to be reduced to a ketone and break open one of the rings in the substrate. Lys56 is restored to its original state by protonating a water molecule.
Step 1. 
References: (PMID:10933503); (PMID:11828486); (PMID:10386884); (PMID:9519408); (PMID:10828945); (PMID:11904299); (PMID:25988590)

Catalytic residues:
- Ser49 (Ser49 in PDB 1a4i chain A, CATH 3.40.50.10860): activator
- Gln100 (Gln100 in PDB 1a4i chain A, CATH 3.40.50.10860): activator
- Lys56 (Lys56 in PDB 1a4i chain A, CATH 3.40.50.10860): proton shuttle (general acid/base)

The enzyme is methenyltetrahydrofolate cyclohydrolase (EC 3.5.4.9), M-CSA entry 458. Reference protein: MTHFD1 (P11586) of Homo sapiens (Human).
Enzymes involved in tetrahydrofolate metabolism are of particular pharmaceutical interest, as their function is crucial for amino acid and DNA biosynthesis. In eukaryotes, the enzyme that performs this reaction occurs as a trifunctional enzyme that has two active sites: the bifunctional enzyme methylenetetrahydrofolate dehydrogenase – cyclohydrolase catalyses two sequential reactions involved in the interconversion of substituted tetrahydrofolates. The interconversion of 5,10-methylene-H4folate with 5,10-methenyl-H4folate is accomplished through the NADP+-dependent dehydrogenase activity, whereas 5,10-methenyl-H4folate and 10-formyl-H4folate are interconverted by the cyclohydrolase activity. The second domain represents the formate-tetrahydrofolate ligase (EC 6.3.4.3) activity. Although the human protein represented here is actually trifunctional, the representative PDB structure only contains the dehydrogenase (D) and cyclohydrolase (C) domains, which have an overlapping active site (as determined by chemical modification and kinetic studies). This entry represents the bifunctional activity.
